TRAFD1 (Homo sapiens): relations recorded in Comparative Toxicogenomics Database
This database curates links between chemicals and genes. Its gene-to-gene pairs are inferred by rule, often only because both genes are linked to the same chemical, so the cited papers may not show a direct effect.

TRAFD1 has its state changed by OGA.
TRAFD1 is affected by 17beta-estradiol [PMID 31614463]; 2,3,7,8-tetrachlorodibenzodioxine [PMID 22903824, 33387578]; FR900359 [PMID 37730182]; Lactic Acid [PMID 30851411]; N(alpha)-methyl-L-tryptophan [PMID 31054353]; Selenium [PMID 19244175]; Vitamin E [PMID 19244175]; adefovir pivoxil [PMID 25596134]; aflatoxin B1 [PMID 30157460]; all-trans-retinoic acid [PMID 33167477]; aristolochic acid A [PMID 33212167]; bortezomib [PMID 20977926]; cadmium dichloride [PMID 25596134]; caffeine [PMID 35688186]; cidofovir anhydrous [PMID 25596134]; cisplatin [PMID 25596134]; clodronic acid [PMID 25596134]; coumarin [PMID 35688186]; diethylstilbestrol [PMID 36621641]; dioxygen [PMID 25596134]; doxorubicin [PMID 29803840]; enzyme inhibitor [PMID 23301498]; ethyl methanesulfonate [PMID 23649840]; formaldehyde [PMID 23649840]; ifosfamide [PMID 25596134].
TRAFD1 is affected by ivermectin [PMID 32959892]; methyl methanesulfonate [PMID 23649840, 26011545]; nickel atom [PMID 25583101]; paracetamol [PMID 21420995]; sulforaphane [PMID 31838189]; sunitinib [PMID 31533062]; temozolomide [PMID 31758290]; urethane [PMID 28818685].